EC 3.2.1.21: beta-glucosidase (BRENDA) (part 7 of 32)
Reaction: Hydrolysis of terminal, non-reducing beta-D-glucosyl residues with release of beta-D-glucose
Application in Thermotoga petrophila: degradation (highly efficient synergistic effects exist between TN0602 and cellulases for cellulose hydrolysis) [Zhang 2017]; industry (the enzyme is widely used in cellulose hydrolysis and the biological conversion and transformation of flavonoids and saponins. The properties of the enzyme immobilized on macroporous resin NKA-9 modified with polyethylenimine and glutaraldehyde, including thermal stability, pH stability, reusability, and tolerance of glucose, are greatly improved compared with free Tpebgl3. The coordinating metal cation Zn2+ enables the immobilized enzyme to exhibit higher catalytic efficiency. The addition of Zn2+ can greatly advance the reusability, thermostability, and glucose tolerance of immobilized enzyme, which is beneficial for industrial applications) [Shi 2018]; synthesis (immobilization of enzyme on macroporous resin NKA-9 modified with polyethylenimine and glutaraldehyde. The optimal conditions of immobilized enzyme are the same as that of the free enzyme, the highest activity with cellobiose as the substrate approaches 1.7 U/g. Immobilization improves the thermostability, pH stability and glucose tolerance, the residual activity is 68% of the initial activity at the end of 10 repeated cycles. 2 mM Zn2+ increases the relative activity of the immobilized enzyme to 192% and 199% with cellobiose and 4-nitrophenyl-beta-D-glucopyranoside as substrates, respectively and improves the reusability, high-temperature stability, and glucose tolerance) [Shi 2018]; biofuel production (biodegradation of lignocellulosic biomass involves a concerted attack by several enzymes, including beta-glucosidases as key component. Current methodologies for biomass conversion to biofuels employ physical and/or chemical pretreatments that disrupt the lignocellulosic biomass in plant cell walls in combination with enzymatic hydrolysis of the cellulose to produce free sugars. Thus, stable cellulolytic enzymes with high enzymatic activity in pretreatment biomass conditions, including high temperatures and acidic conditions, are essential at an industrial scale production. These two features makes beta-glucosidase TpBGL1 to be of significant biotechnological interest) [Colussi 2015]; biofuel production (biodegradation of lignocellulosic biomass involves a concerted attack by several enzymes, including beta-glucosidases as key component. Current methodologies for biomass conversion to biofuels employ physical and/or chemical pretreatments that disrupt the lignocellulosic biomass in plant cell walls in combination with enzymatic hydrolysis of the cellulose to produce free sugars. Thus, stable cellulolytic enzymes with high enzymatic activity in pretreatment biomass conditions, including high temperatures and acidic conditions, are essential at an industrial scale production. These two features makes beta-glucosidase TpBGL3 to be of significant biotechnological interest) [Colussi 2015]
Names used in Thermotoga petrophila: BglA [Haq 2012a, Haq 2012b]; BglB [Akram 2018]; Tnap_0656 [Akram 2018]; Bgl3 [Shi 2018]; Tpebgl3 [Shi 2018]; TpBGL1 [Colussi 2015]; TpBGL3 [Colussi 2015]

Protein in Oryza sativa: BGLU7 (Q75I93) (subsp. japonica, gene bglu1) [Chuenchor 2006]; BGLU7 (Q75I93) [Chuenchor 2008, Sansenya 2010]; BGLU6 (Q8L7J2) (cultivar Yukihikari) [Seshadri 2009]; studied in [Wakuta 2010, Chuenchor 2011]
Substrates and products in Oryza sativa: 4-nitrophenyl beta-D-glucopyranoside + H2O -> 4-nitrophenol + D-glucose [Chuenchor 2008]; cellobiose + H2O -> 2 D-glucose [Chuenchor 2008]; cellotriose + H2O -> D-glucose + cellobiose [Chuenchor 2008]; 2,4-dinitrophenyl-2-deoxy-2-fluoro-beta-D-glucopyranoside + H2O -> ? [Sansenya 2010]; 4-nitrophenyl beta-D-glucoside + H2O -> 4-nitrophenol + beta-D-glucose [Sansenya 2010]; 4-nitrophenyl beta-D-fucopyranoside + H2O -> 4-nitrophenol + beta-D-fucopyranose (415% activity compared to 4-nitrophenyl beta-D-glucopyranoside) [Seshadri 2009]; 4-nitrophenyl beta-D-galactoside + H2O -> 4-nitrophenol + beta-D-galactose (29.4% activity compared to 4-nitrophenyl beta-D-glucopyranoside) [Seshadri 2009]; 4-nitrophenyl beta-D-glucopyranoside + H2O -> 4-nitrophenol + D-glucopyranose (100% activity) [Seshadri 2009]; cellobiose [beta-(1-4)-linked] + H2O -> ? (beta-(1-4)-linked cellobiose) [Seshadri 2009]; gentiobiose + H2O -> ? (beta-(1-6)-linked gentiobiose) [Seshadri 2009]; laminaribiose + H2O -> ? (beta-(1-3)-linked laminaribose, 55.7% activity compared to n-octyl beta-D-glucopyranoside) [Seshadri 2009]; laminaritriose + H2O -> ? (7.43% activity compared to n-octyl beta-D-glucopyranoside) [Seshadri 2009]; the enzyme is not able to hydrolyze n-octyl beta-D-thioglucopyranoside, amygdalin, dalcochinin glucoside, gossypin, linamarin, naringin, phlorizin, prunasin, pyridoxine-5-O-beta-D-glucoside, and quercitin 3-beta-D-glucoside. Negligible hydrolysis of 4-nitrophenyl-alpha-L-arabinoside, 4-nitrophenyl-beta-D-cellobioside, 4-nitrophenyl-beta-D-xyloside, 4-nitrophenyl-beta-D-mannoside, 4-nitrophenyl-beta-D-glucuronide, and 4-nitrophenyl-alpha-D-glucoside, cellotriose, cellotetraose, cellopentaose, cellohexaose, laminaritetraose, laminaripentaose, apigenin 7-glucoside, glycitin, diadzin, genistin, esculin, arbutin, coumaryl alcohol beta-D-glucoside, coniferin, and salicin [Seshadri 2009]; n-heptyl-beta-D-glucoside + H2O -> ? (29.5% activity compared to n-octyl beta-D-glucopyranoside) [Seshadri 2009]; n-octyl beta-D-glucopyranoside + H2O -> ? (100% activity) [Seshadri 2009]; sophorose + H2O -> ? (beta-(1-2)-linked sophorose, 31.9% activity compared to n-octyl beta-D-glucopyranoside) [Seshadri 2009]; 2-O-beta-D-glucopyranosylsalicylate + H2O -> salicylic acid + beta-D-glucose (25% relative activity compared to hydrolysis of tuberonic acid beta-D-glucoside) [Wakuta 2010]; 4-nitrophenyl beta-D-glucoside + H2O -> 4-nitrophenol + beta-D-glucose (178% relative activity compared to hydrolysis of tuberonic acid beta-D-glucoside) [Wakuta 2010]
Substrates and products in Oryza sativa: methyl tuberonic acid beta-D-glucoside + H2O -> methyl tuberonic acid + beta-D-glucose (i.e. 12-hydroxyjasmonic acid beta-d-glucosid methyl ester, 80% relative activity compared to hydrolysis of tuberonic acid beta-D-glucoside) [Wakuta 2010]; jasmonic acid beta-D-glucosyl ester + H2O, product: jasmonic acid + beta-D-glucose, 51% relative activity compared to hydrolysis of tuberonic acid beta-D-glucoside [Wakuta 2010]; no or negligible hydrolyzing activity with zeatin-O-glucoside, linamarin, or 4-nitrophenyl-beta-D-mannoside, 4-nitrophenyl-beta-D-galactoside, 4-nitrophenyl-beta-D-cellobioside, and 4-nitrophenyl-alpha-D-glucoside [Wakuta 2010]; tuberonic acid beta-D-glucoside + H2O -> tuberonic acid + beta-D-glucose [Wakuta 2010]; 4-nitrophenyl beta-D-glucopyranoside + H2O -> 4-nitrophenol + D-glucopyranose [Chuenchor 2011]
Inhibitors (-) in Oryza sativa: 2,4-dinitrophenyl-2-deoxy-2-fluoro-beta-D-glucopyranoside [Chuenchor 2006]
KM in Oryza sativa: 0.139 mM for 4-nitrophenyl-beta-D-glucopyranoside (mutant N190H, pH 5.0, 30°C) [Chuenchor 2008]; 0.16 mM for cellotriose (mutant N190H, pH 5.0, 30°C) [Chuenchor 2008]; 0.201 mM for 4-nitrophenyl-beta-D-glucopyranoside (mutant L442R, pH 5.0, 30°C) [Chuenchor 2008]; 0.201 mM for 4-nitrophenyl-beta-D-glucopyranoside (wild-type, pH 5.0, 30°C) [Chuenchor 2008]; 0.22 mM for cellotriose (wild-type, pH 5.0, 30°C) [Chuenchor 2008]; 0.23 mM for cellotriose (mutant L442R, pH 5.0, 30°C) [Chuenchor 2008]; 0.95 mM for 4-nitrophenyl-beta-D-glucopyranoside (mutant I179V, pH 5.0, 30°C) [Chuenchor 2008]; 1.08 mM for cellotriose (mutant I179V, pH 5.0, 30°C) [Chuenchor 2008]; 2.1 mM for 4-nitrophenyl-beta-D-glucopyranoside (mutant N245V, pH 5.0, 30°C) [Chuenchor 2008]; 9.25 mM for cellotriose (mutant N245V, pH 5.0, 30°C) [Chuenchor 2008]; 14.3 mM for cellobiose (mutant N190H, pH 5.0, 30°C) [Chuenchor 2008]; 21.9 mM for cellobiose (mutant L442R, pH 5.0, 30°C) [Chuenchor 2008]; 22 mM for cellobiose (wild-type, pH 5.0, 30°C) [Chuenchor 2008]; 61.1 mM for cellobiose (mutant I179V, pH 5.0, 30°C) [Chuenchor 2008]; 74.4 mM for cellobiose (mutant N245V, pH 5.0, 30°C) [Chuenchor 2008]; 0.5 mM for 4-nitrophenyl-beta-D-fucopyranoside (in 100 mM sodium acetate, pH 5.0, at 30°C) [Seshadri 2009]; 3.6 mM for laminaribiose (beta-(1-3)-linked laminaribose,in 100 mM sodium acetate, pH 5.0, at 30°C) [Seshadri 2009]; 5 mM for n-heptyl-beta-D-glucoside (in 100 mM sodium acetate, pH 5.0, at 30°C) [Seshadri 2009]; 6.06 mM for 4-nitrophenyl-beta-D-galactopyranoside (in 100 mM sodium acetate, pH 5.0, at 30°C) [Seshadri 2009]; 6.3 mM for 4-nitrophenyl-beta-D-glucopyranoside (in 100 mM sodium acetate, pH 5.0, at 30°C) [Seshadri 2009]; 8.7 mM for laminaritriose (in 100 mM sodium acetate, pH 5.0, at 30°C) [Seshadri 2009]; 9.8 mM for sophorose (beta-(1-2)-linked sophorose, in 100 mM sodium acetate, pH 5.0, at 30°C) [Seshadri 2009]; 14.9 mM for gentiobiose (beta-(1-6)-linked gentiobiose,in 100 mM sodium acetate, pH 5.0, at 30°C) [Seshadri 2009]; 15.3 mM for cellobiose (beta-(1-4)-linked cellobiose,in 100 mM sodium acetate, pH 5.0, at 30°C) [Seshadri 2009]; 0.032 mM for tuberonic acid beta-D-glucoside (pH 4.0, 37°C) [Wakuta 2010]
kcat in Oryza sativa: 1.12 s-1 for cellobiose (mutant L442R, pH 5.0, 30°C) [Chuenchor 2008]; 1.16 s-1 for cellobiose (wild-type, pH 5.0, 30°C) [Chuenchor 2008]; 2.09 s-1 for cellobiose (mutant N190H, pH 5.0, 30°C) [Chuenchor 2008]; 2.35 s-1 for cellotriose (wild-type, pH 5.0, 30°C) [Chuenchor 2008]; 2.58 s-1 for cellotriose (mutant L442R, pH 5.0, 30°C) [Chuenchor 2008]; 3.05 s-1 for cellotriose (mutant N190H, pH 5.0, 30°C) [Chuenchor 2008]; 3.3 s-1 for cellotriose (mutant I179V, pH 5.0, 30°C) [Chuenchor 2008]; 3.42 s-1 for cellobiose (mutant I179V, pH 5.0, 30°C) [Chuenchor 2008]; 4.57 s-1 for 4-nitrophenyl-beta-D-glucopyranoside (mutant L442R, pH 5.0, 30°C) [Chuenchor 2008]; 4.69 s-1 for 4-nitrophenyl-beta-D-glucopyranoside (wild-type, pH 5.0, 30°C) [Chuenchor 2008]; 4.7 s-1 for 4-nitrophenyl-beta-D-glucopyranoside (mutant N245V, pH 5.0, 30°C) [Chuenchor 2008]; 6.08 s-1 for 4-nitrophenyl-beta-D-glucopyranoside (mutant I179V, pH 5.0, 30°C) [Chuenchor 2008]; 6.58 s-1 for cellotriose (mutant N245V, pH 5.0, 30°C) [Chuenchor 2008]; 6.76 s-1 for 4-nitrophenyl-beta-D-glucopyranoside (mutant N190H, pH 5.0, 30°C) [Chuenchor 2008]; 7.17 s-1 for cellobiose (mutant N245V, pH 5.0, 30°C) [Chuenchor 2008]; 0.13 s-1 for cellobiose (beta-(1-4)-linked cellobiose,in 100 mM sodium acetate, pH 5.0, at 30°C) [Seshadri 2009]; 0.17 s-1 for gentiobiose (beta-(1-6)-linked gentiobiose, in 100 mM sodium acetate, pH 5.0, at 30°C) [Seshadri 2009]; 1.64 s-1 for laminaritriose (in 100 mM sodium acetate, pH 5.0, at 30°C) [Seshadri 2009]; 4.25 s-1 for n-heptyl-beta-D-glucoside (in 100 mM sodium acetate, pH 5.0, at 30°C) [Seshadri 2009]; 6.17 s-1 for laminaribiose (beta-(1-3)-linked laminaribose,in 100 mM sodium acetate, pH 5.0, at 30°C) [Seshadri 2009]; 9.8 s-1 for sophorose (beta-(1-2)-linked sophorose, in 100 mM sodium acetate, pH 5.0, at 30°C) [Seshadri 2009]; 9.8 s-1 for 4-nitrophenyl-beta-D-galactopyranoside (in 100 mM sodium acetate, pH 5.0, at 30°C) [Seshadri 2009]; 33.5 s-1 for 4-nitrophenyl-beta-D-fucopyranoside (in 100 mM sodium acetate, pH 5.0, at 30°C) [Seshadri 2009]; 38.9 s-1 for 4-nitrophenyl-beta-D-glucopyranoside (in 100 mM sodium acetate, pH 5.0, at 30°C) [Seshadri 2009]; in the presence of 50 mM azide, the apparent kcat values of the E176Q and E176A mutants are nearly independent of the pH from pH 5-10, while those of the wild-type and E176D enzymes decrease 30 and 8fold, respectively, as the pH increases from 5 to 10 [Chuenchor 2011]
kcat/KM in Oryza sativa: 0.0085 mM-1 s-1 for cellobiose (beta-(1-4)-linked cellobiose, in 100 mM sodium acetate, pH 5.0, at 30°C) [Seshadri 2009]; 0.011 mM-1 s-1 for gentiobiose (beta-(1-6)-linked gentiobiose, in 100 mM sodium acetate, pH 5.0, at 30°C) [Seshadri 2009]; 0.18 mM-1 s-1 for laminaritriose (in 100 mM sodium acetate, pH 5.0, at 30°C) [Seshadri 2009]; 0.85 mM-1 s-1 for n-heptyl-beta-D-glucoside (in 100 mM sodium acetate, pH 5.0, at 30°C) [Seshadri 2009]; 0.96 mM-1 s-1 for sophorose (beta-(1-2)-linked sophorose, in 100 mM sodium acetate, pH 5.0, at 30°C) [Seshadri 2009]; 1.6 mM-1 s-1 for 4-nitrophenyl-beta-D-galactopyranoside (in 100 mM sodium acetate, pH 5.0, at 30°C) [Seshadri 2009]; 1.7 mM-1 s-1 for laminaribiose (beta-(1-3)-linked laminaribose, in 100 mM sodium acetate, pH 5.0, at 30°C) [Seshadri 2009]; 6.2 mM-1 s-1 for 4-nitrophenyl-beta-D-glucopyranoside (in 100 mM sodium acetate, pH 5.0, at 30°C) [Seshadri 2009]; 67 mM-1 s-1 for 4-nitrophenyl-beta-D-fucopyranoside (in 100 mM sodium acetate, pH 5.0, at 30°C) [Seshadri 2009]
Specific activity in Oryza sativa: 3.73 µmol/min/mg (tuberonic acid beta-D-glucoside as substrate, 4300fold purified protein, pH 4.0, 37°C) [Wakuta 2010]
Source tissue in Oryza sativa: inflorescence (during grain-filling) [Wakuta 2010]; leaf [Wakuta 2010]; seed (purification of OsTAGG1 from immature rice seeds) [Wakuta 2010]
Post-translational modification in Oryza sativa: glycoprotein [Wakuta 2010]
Variants in Oryza sativa: I179V (decrease in catalytic efficiencies) [Chuenchor 2008]; L442R (catalytic efficiencies similar to wild-type) [Chuenchor 2008]; N190H (threefold increase in catalytic efficiency towards cellobiose) [Chuenchor 2008]; N245V (twofold increase in catalytic efficiency towards cellobiose) [Chuenchor 2008]; E176A (inactive under standard assay conditions, mutant can be rescued by (small nucleophiles) acetate and azide but not as mutant E176Q) [Chuenchor 2011]; E176D (inactive under standard assay conditions, mutant can not be rescued by any small nucleophile) [Chuenchor 2011]; E176Q (E176Q active site mutant can be effectively rescued by small nucleophiles, such as acetate, azide and ascorbate, for hydrolysis of aryl glycosides in a pH-independent manner above pH 5. Cellotriose, cellotetraose, cellopentaose, cellohexaose and laminaribiose are not hydrolyzed by the mutant and instead exhibit competitive inhibition) [Chuenchor 2011]; E386D (3000fold less active than wild-type) [Chuenchor 2011]; E386Q (60000fold less active than wild-type) [Chuenchor 2011]
Subunits in Oryza sativa: x * 66000, tagged recombinant enzyme, SDS-PAGE, x * 50000, detagged recombinant enzyme, SDS-PAGE [Chuenchor 2006]; dimer (1 * 42000 + 1 * 26000, SDS-PAGE) [Wakuta 2010]
Molecular weight in Oryza sativa: 50000 Da (x * 66000, tagged recombinant enzyme, SDS-PAGE, x * 50000, detagged recombinant enzyme, SDS-PAGE) [Chuenchor 2006]; 66000 Da (x * 66000, tagged recombinant enzyme, SDS-PAGE, x * 50000, detagged recombinant enzyme, SDS-PAGE) [Chuenchor 2006]; 55000 Da (SDS-PAGE) [Seshadri 2009]; 26000 Da (1 * 42000 + 1 * 26000, SDS-PAGE) [Wakuta 2010]; 42000 Da (1 * 42000 + 1 * 26000, SDS-PAGE) [Wakuta 2010]; 65000 Da (gel filtration) [Wakuta 2010]; 66000 Da (native-PAGE) [Wakuta 2010]
pH optimum in Oryza sativa: 4-5 [Seshadri 2009]; 4 [Wakuta 2010]; 5 (assay at) [Chuenchor 2011]
Temperature optimum in Oryza sativa: 50 °C [Wakuta 2010]
Temperature range in Oryza sativa: 40-55 °C [Seshadri 2009]
pH stability in Oryza sativa: 2.5-7 (the activity drops by 50% at pH 2.5 and 6.0, and is negligible from pH 7.0 upward) [Seshadri 2009]; 3.3-10.3 (fairly stable, 90% of the original activity retains after incubation at 4°C for 16 h) [Wakuta 2010]
Thermal stability in Oryza sativa: 20-40 °C (the enzyme is most stable at 20°C to 30°C, and begins to lose activity after 40 min at 40°C or higher) [Seshadri 2009]; 50 °C (after 15 min at various temperatures ranging from 30 to 70°C, the original activity retained up to 50°C) [Wakuta 2010]
Crystal structure in Oryza sativa: purified recombinant enzyme, free and in a complex with 2,4-dinitrophenyl-2-deoxy-2-fluoro-beta-D-glucopyranoside inhibitor, growth of small crystals in 18% w/v PEG 8000 with 0.1 M sodium cacodylate, pH 6.5, and 0.2 M zinc acetate, 1-2 days, microseeding into 23% w/v PEG MME 5000, 0.2 M ammonium sulfate, and 0.1 M MES, pH 6.7, resulting in larger crystals, 1-2 months, X-ray diffraction structure determination and analysis at 2.15 A and 2.75 A resolution, respectively, molecular replacement, screening and method optimization, overview [Chuenchor 2006]; free enzyme and its covalent intermediate with 2-deoxy-2-fluoroglucoside at 2.2 A and 1.55 A resolution, respectively. The complex with the 2-fluoroglucoside includes a glycerol molecule, which may make a nucleophilic attack on the anomeric carbon in a transglycosylation reaction. Sugars are positioned as acceptors for transglycosylation by their interactions with E176, the catalytic acid/base, and Y131. Residues I179, N190 and N245 appear to interact with the substrates [Chuenchor 2008]; thioredoxin/His6-tagged 4BGlu12 fusion protein complexed with 2,4-dinitrophenyl-2-deoxy-2-fluoro-beta-D-glucopyranoside, hanging drop vapor diffusion method, using 19% polyethylene glycol (3350 or 2000) in 0.1 M Tris-HCl pH 8.5, 0.16 M NaCl, at 15°C [Sansenya 2010]; in complex with a covalent intermediate, 2-deoxy-2-fluoroglucoside and, n-octyl-beta-D-thioglucopyranoside, microbatch under oil method, using 0.1 M Bis-Tris, pH 6.5, and 20% PEG MME 5000 [Seshadri 2009]; structures of the BGlu1 E176Q mutant, its complexes with cellotetraose, cellopentaose and laminaribiose, and its covalent intermediate with 2-deoxy-2-fluoroglucoside are determined at 1.65, 1.95, 1.80, 2.80, and 1.90 A resolution, respectively [Chuenchor 2011]
Cloning in Oryza sativa: gene bglu1, expression in in Escherichia coli with N-terminal thioredoxin and hexahistidine tags [Chuenchor 2006]; expressed in Escherichia coli Origami B (DE3) cells [Sansenya 2010]; expressed in Escherichia coli Origami (DE3) cells [Seshadri 2009]; expressed in Escherichia coli [Chuenchor 2011]
Purification in Oryza sativa: recombinant enzyme from Escherichia coli by immobilized metal-affinity chromatography and removal of the tags, followed by cation exchange chromatography and gel filtration to about 95% purity [Chuenchor 2006]; Sepharose 6 immobilized metal-ion affinity chromatography on cobalt [Sansenya 2010]; immobilized metal (Co2+) affinity chromatography on Talon resin [Seshadri 2009]; ca. 4300fold, yield of 1.1%, ammonium sulfate precipitation, CM-Sepharose, ConA Sepharose, Superdex 200, Resource S, hydroxyapatite [Wakuta 2010]
Names used in Oryza sativa: BGlu1 [Chuenchor 2006, Seshadri 2009]; the enzyme belongs to the glycosyl hydrolase family 1 [Chuenchor 2006]; 4BGlu12 [Sansenya 2010]; 3BGlu6 [Seshadri 2009]; beta-glucosidase 6 [Seshadri 2009]; GH1 beta-glucosidase [Seshadri 2009]; OsTAGG (OsTAGG1 and OsTAGG2, detected by CM-Sepharose chromatography, at least two isoforms in rice panicles) [Wakuta 2010]; tuberonic acid glucoside (TAG)-hydrolyzing beta-glucosidase (a specific beta-glucosidase hydrolyzing tuberonic acid beta-D-glucose) [Wakuta 2010]; tuberonic acid glucoside beta-glucosidase [Wakuta 2010]; beta-glucosidase [Chuenchor 2011]

Protein in Trichoderma reesei: studied in [Chen 1992, Chirico 1987, Wiseman 1982, Korotkova 2009, Chauve 2010, Sorensen 2013, Shrestha 2015]; cel3b (Q7Z9M5) (gene cel3b) [Murray 2004]; bgl2 (O93785) [Solhtalab 2019]
Natural substrates and products in Trichoderma reesei: 2-O-beta-D-glucopyranosyl-D-glucopyranose + H2O -> beta-D-glucose + D-glucose (sophorose) [Chen 1992]; 2-O-beta-D-glucopyranosyl-D-glucopyranose + H2O -> beta-D-glucose + D-glucose (lower activity for beta-glucosidase II) [Chen 1992]; 3-O-beta-D-glucopyranosyl-D-glucopyranose + H2O -> beta-D-glucose + D-glucose (laminaribiose) [Chen 1992]; 3-O-beta-D-glucopyranosyl-D-glucopyranose + H2O -> beta-D-glucose + D-glucose (lower activity for beta-glucosidase II) [Chen 1992]; 4-O-alpha-D-glucopyranosyl-D-glucose -> alpha-D-glucose + D-glucose (maltose) [Chen 1992]; 4-O-alpha-D-glucopyranosyl-D-glucose -> alpha-D-glucose + D-glucose (only beta-glucosidase II) [Chen 1992]; 4-O-beta-D-glucopyranosyl-D-glucose + H2O -> beta-D-glucose + D-glucose (cellobiose) [Chen 1992, Chirico 1987, Wiseman 1982]; 6-O-beta-D-glucopyranosyl-D-glucose + H2O -> beta-D-glucose + D-glucose (low activity) [Chen 1992]; 6-O-beta-D-glucopyranosyl-D-glucose + H2O -> beta-D-glucose + D-glucose (gentiobiose) [Chen 1992]
Substrates and products in Trichoderma reesei: (2-hydroxymethylphenyl)-beta-D-glucopyranoside + H2O -> 2-hydroxymethylphenol + beta-D-glucose (salicin) [Chen 1992]; (2-hydroxymethylphenyl)-beta-D-glucopyranoside + H2O -> 2-hydroxymethylphenol + beta-D-glucose (lower activity for beta-glucosidase II) [Chen 1992]; (4-hydroxyphenyl)-beta-D-glucopyranoside + H2O -> 4-hydroxyphenol + beta-D-glucopyranose (arbutin) [Chen 1992, Wiseman 1982]; (4-hydroxyphenyl)-beta-D-glucopyranoside + H2O -> 4-hydroxyphenol + beta-D-glucopyranose (lower activity for beta-glucosidase II) [Chen 1992]; 2-nitrophenyl beta-D-glucopyranoside + H2O -> 2-nitrophenol + D-glucopyranose [Chen 1992]; 4-nitrophenyl beta-D-glucopyranoside + H2O -> 4-nitrophenol + D-glucopyranose [Chen 1992, Chirico 1987, Wiseman 1982, Chauve 2010, Sorensen 2013, Shrestha 2015]; 4-nitrophenyl beta-D-xylopyranoside + H2O -> 4-nitrophenol + beta-D-xylose [Chen 1992]; cellobiose + H2O -> 2 beta-D-glucose [Chen 1992, Chirico 1987, Chauve 2010, Sorensen 2013]; methyl-beta-D-glucoside + H2O -> beta-D-glucose + methanol (beta-glucosidase II) [Chen 1992]; phloridzin + H2O -> ? (beta-glucosidase II) [Chen 1992]; 4-methylumbelliferyl-beta-D-glucoside + H2O -> 4-methylumbelliferone + beta-D-glucose [Chirico 1987]; 4-nitrophenyl beta-D-xylopyranoside + H2O -> 4-nitrophenol + beta-D-xylose (low activity) [Wiseman 1982]; methyl-beta-D-glucoside + H2O -> beta-D-glucose + methanol [Wiseman 1982]; 4-nitrophenyl beta-D-glucopyranoside + H2O -> 4-nitrophenol + D-glucose [Murray 2004]; 4-nitrophenyl beta-D-glucopyranoside + H2O -> 4-nitrophenol + beta-D-glucopyranose [Murray 2004]; 4-nitrophenyl beta-D-glucopyranoside + H2O -> 4-nitrophenol + D-glucopyranose (low activity) [Korotkova 2009]; alpha-sophorose + H2O -> beta-D-glucose [Korotkova 2009]; beta-gentiobiose + H2O -> beta-D-glucose [Korotkova 2009]; beta-glucan + H2O -> ? [Korotkova 2009]; cellobiose + H2O -> 2 beta-D-glucose (low activity, the specific activity towards cellobiose is lower than towards 4-nitrophenyl-beta-D-glucopyranoside) [Korotkova 2009]; cellohexaose + H2O -> beta-D-glucose [Korotkova 2009]; cellopentaose + H2O -> 5 D-glucose [Korotkova 2009]; cellotetraose + 3 H2O -> 4 beta-D-glucose [Korotkova 2009]; cellotriose + H2O -> 3 D-glucose [Korotkova 2009]; laminaribiose + H2O -> 2 beta-D-glucose [Korotkova 2009]; laminarin + H2O -> beta-D-glucose + ? (highest specific activity) [Korotkova 2009]; laminaritriose + 2 H2O -> 3 beta-D-glucose [Korotkova 2009]; no activity towards carboxymethylcellulose [Korotkova 2009]
Inhibitors (-) in Trichoderma reesei: beta-D-glucose (competitive inhibition, Ki for beta-glucosidase I: 0.62 mM) [Chen 1992]; Fe2+ (slight inhibition at 1 mM) [Chen 1992]; Hg2+ (slight inhibition at 1 mM only for beta-glucosidase I) [Chen 1992]; p-chloromercuribenzoic acid (strong inhibition at 1 mM) [Chen 1992]; Sn2+ (slight inhibition at 1 mM) [Chen 1992]; beta-D-glucose (Ki: 0.7 mM) [Chirico 1987]; beta-D-glucose [Wiseman 1982]; D-glucose (competitive inhibition) [Korotkova 2009, Chauve 2010]
Ki in Trichoderma reesei: 0.51 mM for D-glucose (at pH 5.0 and 40°C) [Korotkova 2009]; 3.25 mM for D-glucose (using 4-nitrophenyl-beta-D-glucopyranoside as substrate, in 50 mM citrate buffer, pH 4.8, at 50°C) [Chauve 2010]
KM in Trichoderma reesei: 0.14 mM for 4-nitrophenyl-beta-D-glucopyranoside (beta-glucosidase II) [Chen 1992]; 0.18 mM for 4-nitrophenyl-beta-D-glucopyranoside [Chen 1992]; 2.1 mM for cellobiose (beta-glucosidase I) [Chen 1992]; 11.1 mM for cellobiose (beta-glucosidase II) [Chen 1992]; 0.02 mM for 4-methylumbelliferyl-beta-D-glucoside [Chirico 1987]; 0.102 mM for 4-nitrophenyl-beta-D-glucopyranoside [Chirico 1987]; 1.25 mM for cellobiose [Chirico 1987]; 1.1 mM for 4-nitrophenyl beta-D-glucopyranoside (pH 5.0, 72°C, recombinant enzyme) [Murray 2004]; 0.09 mM for 4-nitrophenyl-beta-D-glucopyranoside (at pH 5.0 and 40°C) [Korotkova 2009]; 0.75 mM for cellobiose (at pH 5.0 and 40°C) [Korotkova 2009]; 0.38 mM for 4-nitrophenyl-beta-D-glucopyranoside (in 50 mM citrate buffer, pH 4.8, at 50°C) [Chauve 2010]; 1.36 mM for cellobiose (in 50 mM citrate buffer, pH 4.8, at 50°C) [Chauve 2010]
kcat in Trichoderma reesei: 18.6 s-1 for cellobiose (beta-glucosidase II) [Chen 1992]; 51.5 s-1 for cellobiose (beta-glucosidase I) [Chen 1992]; 138 s-1 for 4-nitrophenyl-beta-D-glucopyranoside (beta-glucosidase II) [Chen 1992]; 144 s-1 for 4-nitrophenyl-beta-D-glucopyranoside (beta-glucosidase I) [Chen 1992]; 8664 s-1 for 4-nitrophenyl beta-D-glucopyranoside (pH 5.0, 72°C, recombinant enzyme) [Murray 2004]; 42 s-1 for cellobiose (at pH 5.0 and 40°C) [Korotkova 2009]; 118 s-1 for 4-nitrophenyl-beta-D-glucopyranoside (at pH 5.0 and 40°C) [Korotkova 2009]; 40.75 s-1 for cellobiose (in 50 mM citrate buffer, pH 4.8, at 50°C) [Chauve 2010]; 87.93 s-1 for 4-nitrophenyl-beta-D-glucopyranoside (in 50 mM citrate buffer, pH 4.8, at 50°C) [Chauve 2010]
Specific activity in Trichoderma reesei: 65.3 µmol/min/mg (beta-glucosidase II) [Chen 1992]; 88 µmol/min/mg (beta-glucosidase I) [Chen 1992]; 52 µmol/min/mg [Chirico 1987]; 9 µmol/min/mg (using beta-gentiobiose as substrate, at pH 5.0 and 40°C) [Korotkova 2009]; 9 µmol/min/mg (using carboxymethylcellulose as substrate, at pH 5.0 and 50°C) [Korotkova 2009]; 17 µmol/min/mg (using laminaritriose as substrate, at pH 5.0 and 40°C) [Korotkova 2009]; 18 µmol/min/mg (using cellohexaose as substrate, at pH 5.0 and 40°C) [Korotkova 2009]; 18 µmol/min/mg (using cellopentaose as substrate, at pH 5.0 and 40°C) [Korotkova 2009]; 19 µmol/min/mg (using cellotetraose as substrate, at pH 5.0 and 40°C) [Korotkova 2009]; 20 µmol/min/mg (using cellotriose as substrate, at pH 5.0 and 40°C) [Korotkova 2009]; 21 µmol/min/mg (using cellobiose as substrate, at pH 5.0 and 40°C) [Korotkova 2009]; 23 µmol/min/mg (using alpha-sophorose as substrate, at pH 5.0 and 40°C) [Korotkova 2009]; 33 µmol/min/mg (using laminaribiose as substrate, at pH 5.0 and 40°C) [Korotkova 2009]; 39 µmol/min/mg (using beta-glucan as substrate, at pH 5.0 and 50°C) [Korotkova 2009]; 63 µmol/min/mg (using 4-nitrophenyl-beta-D-glucopyranoside as substrate, at pH 5.0 and 40°C) [Korotkova 2009]; 81 µmol/min/mg (using laminarin as substrate, at pH 5.0 and 50°C) [Korotkova 2009]; 32 µmol/min/mg (37°C, pH 5.0, release of 4-nitrophenol from 4-nitrophenyl beta-D-glucopyranoside, activity in crude-cell-free fungal extracts collected from fungal cultures on Miscanthus cell walls after 1 week) [Shrestha 2015]; 43 µmol/min/mg (37°C, pH 5.0, release of 4-nitrophenol from 4-nitrophenyl beta-D-glucopyranoside, activity in crude-cell-free fungal extracts collected from fungal cultures on Miscanthus cell walls after 2 weeks) [Shrestha 2015]; 46 µmol/min/mg (37°C, pH 5.0, release of 4-nitrophenol from 4-nitrophenyl beta-D-glucopyranoside, activity in crude-cell-free fungal extracts collected from fungal cultures on Miscanthus cell walls after 4 weeks) [Shrestha 2015]; 50 µmol/min/mg (37°C, pH 5.0, release of 4-nitrophenol from 4-nitrophenyl beta-D-glucopyranoside, activity in crude-cell-free fungal extracts collected from fungal cultures on Miscanthus cell walls after 8 weeks) [Shrestha 2015]
Localisation in Trichoderma reesei: extracellular [Chen 1992, Chirico 1987, Wiseman 1982, Shrestha 2015]
Source tissue in Trichoderma reesei: cell culture (2 enzymes, beta-glucosidases I and II) [Chen 1992]; cell culture [Chirico 1987]; cell culture (potent formation of cellobiase activity by induction by sophorose) [Wiseman 1982]
Post-translational modification in Trichoderma reesei: glycoprotein (beta-glucosidase I, 0.12%, w/w, carbohydrate, beta-glucosidase II, 9%, w/w, carbohydrate) [Chen 1992]; glycoprotein [Wiseman 1982]
Variants in Trichoderma reesei: P172L/L167W (the enzyme has mutations on the left wall of the substrate binding site and shows decreased sensitivity of the catalytic activity to pH and, thus, the pH profile for optimal activity is expanded from pH 6.0 to a pH range from pH 5.0 through pH 7.0) [Solhtalab 2019]
Subunits in Trichoderma reesei: monomer (1 * 81600, SDS-PAGE) [Chirico 1987]
Molecular weight in Trichoderma reesei: 71000 Da (beta-glucosidase I, SDS-PAGE) [Chen 1992]; 114000 Da (beta-glucosidase II, SDS-PAGE) [Chen 1992]; 81600 Da (SDS-PAGE) [Chirico 1987]
pH optimum in Trichoderma reesei: 4 (beta-glucosidase II) [Chen 1992]; 4.6 (beta-glucosidase I) [Chen 1992]; 4.5-5 [Chirico 1987]; 5.5 (at 40°C) [Korotkova 2009]; 5 [Sorensen 2013]; 5 (assay at) [Shrestha 2015]; 6 [Solhtalab 2019]
pH range in Trichoderma reesei: 5-7 (there is a significant activity loss (up to 60%) at pH 5.0 and 7.0, compared to the optimum at pH 6.0) [Solhtalab 2019]
Temperature optimum in Trichoderma reesei: 60 °C (beta-glucosidase II) [Chen 1992]; 65 °C (beta-glucosidase I, for cellobiose) [Chen 1992]; 70 °C (beta-glucosidase I, for 4-nitrophenyl-beta-D-glucopyranoside) [Chen 1992]; 65 °C [Wiseman 1982]; 70 °C [Murray 2004, Sorensen 2013]; 70 °C (at pH 5.0) [Korotkova 2009]; 37 °C (assay at) [Shrestha 2015]
Temperature range in Trichoderma reesei: 50-80 °C [Korotkova 2009]
pH stability in Trichoderma reesei: 3.6-8 (beta-glucosidase II) [Chen 1992]; 4-6 (stable within, beta-glucosidase I) [Chen 1992]
Thermal stability in Trichoderma reesei: 55 °C (beta-glucosidase II, stable for 1 h) [Chen 1992]; 60 °C (beta-glucosidase I, stable for 1 h) [Chen 1992]; 60 °C [Wiseman 1982]; 30-40 °C (stable at 30°C retaining 90% of the original activity for more than 24 h, after 3 h of incubation at 40°C the enzyme loses 70-85% of its activity, after 1 h of incubation at 50°C the enzyme retains 43% of its activity) [Korotkova 2009]
Purification in Trichoderma reesei: to homogeneity, chromatography steps [Chen 1992, Chirico 1987]; ammonium sulfate precipitation, Source 15Q column chromatography, Biogel P4 gel filtration, and Source 15 isopropyl column chromatography [Korotkova 2009]; Mono Q column chromatography [Chauve 2010]
Names used in Trichoderma reesei: Cel3b [Murray 2004]; beta-D-glucoside glucohydrolase [Korotkova 2009]; BGL1 [Chauve 2010]; Bgl2 [Solhtalab 2019]

References:
[Chen 1992] Chen, H.; Hayn, M.; Esterbauer, H. Purification and characterization of two extracellular beta-glucosidases from Trichoderma reesei (1992), Biochim. Biophys. Acta, 1121, 54-60.
[Chirico 1987] Chirico, W.J.; Brown, R.D. Purification and characterization of a beta-glucosidase from Trichoderma reesei (1987), Eur. J. Biochem., 165, 333-341.
[Wiseman 1982] Wiseman, A. Fungal and other beta-D-glucosidases - their properties and applications (1982), Enzyme Microb. Technol., 4, 73-78.
[Murray 2004] Murray, P.; Aro, N.; Collins, C.; Grassick, A.; Penttilae, M.; Saloheimo, M.; Tuohy, M. Expression in Trichoderma reesei and characterisation of a thermostable family 3 beta-glucosidase from the moderately thermophilic fungus Talaromyces emersonii (2004), Protein Expr. Purif., 38, 248-257.
[Chuenchor 2006] Chuenchor, W.; Pengthaisong, S.; Yuvaniyama, J.; Opassiri, R.; Svasti, J.; Ketudat Cairns, J.R. Purification, crystallization and preliminary X-ray analysis of rice BGlu1 beta-glucosidase with and without 2-deoxy-2-fluoro-beta-D-glucoside (2006), Acta Crystallogr. Sect. F, 62, 798-801.
[Chuenchor 2008] Chuenchor, W.; Pengthaisong, S.; Robinson, R.C.; Yuvaniyama, J.; Oonanant, W.; Bevan, D.R.; Esen, A.; Chen, C.J.; Opassiri, R.; Svasti, J.; Cairns, J.R. Structural insights into rice BGlu1 beta-glucosidase oligosaccharide hydrolysis and transglycosylation (2008), J. Mol. Biol., 377, 1200-1215.
[Sansenya 2010] Sansenya, S.; Cairns, J.R.; Opassiri, R. Expression, purification, crystallization and preliminary X-ray analysis of rice (Oryza sativa L.) Os4BGlu12 beta-glucosidase (2010), Acta Crystallogr. Sect. F, 66, 320-323.
[Korotkova 2009] Korotkova, O.G.; Semenova, M.V.; Morozova, V.V.; Zorov, I.N.; Sokolova, L.M.; Bubnova, T.M.; Okunev, O.N.; Sinitsyn, A.P. Isolation and properties of fungal beta-glucosidases (2009), Biochemistry, 74, 569-577.
[Chauve 2010] Chauve, M.; Mathis, H.; Huc, D.; Casanave, D.; Monot, F.; Lopes Ferreira, N. Comparative kinetic analysis of two fungal beta-glucosidases (2010), Biotechnol. Biofuels, 3, 3-3.
[Seshadri 2009] Seshadri, S.; Akiyama, T.; Opassiri, R.; Kuaprasert, B.; Cairns, J.K. Structural and enzymatic characterization of Os3BGlu6, a rice beta-glucosidase hydrolyzing hydrophobic glycosides and (1->3)- and (1->2)-linked disaccharides (2009), Plant Physiol., 151, 47-58.
[Wakuta 2010] Wakuta, S.; Hamada, S.; Ito, H.; Matsuura, H.; Nabeta, K.; Matsui, H. Identification of a beta-glucosidase hydrolyzing tuberonic acid glucoside in rice (Oryza sativa L.) (2010), Phytochemistry, 71, 1280-1288.
[Chuenchor 2011] Chuenchor, W.; Pengthaisong, S.; Robinson, R.C.; Yuvaniyama, J.; Svasti, J.; Cairns, J.R. The structural basis of oligosaccharide binding by rice BGlu1 beta-glucosidase (2011), J. Struct. Biol., 173, 169-179.
[Sorensen 2013] Sorensen, A.; Luebeck, M.; Luebeck, P.S.; Ahring, B.K. Fungal beta-glucosidases: a bottleneck in industrial use of lignocellulosic materials (2013), Biomolecules, 3, 612-631.
[Haq 2012a] Haq, I.U.; Khan, M.A.; Muneer, B.; Hussain, Z.; Afzal, S.; Majeed, S.; Rashid, N.; Javed, M.M.; Ahmad, I. Cloning, characterization and molecular docking of a highly thermostable beta-1,4-glucosidase from Thermotoga petrophila (2012), Biotechnol. Lett., 34, 1703-1709.
[Shrestha 2015] Shrestha, P.; Ibanez, A.B.; Bauer, S.; Glassman, S.I.; Szaro, T.M.; Bruns, T.D.; Taylor, J,W. Fungi isolated from Miscanthus and sugarcane: biomass conversion, fungal enzymes, and hydrolysis of plant cell wall polymers (2015), Biotechnol. Biofuels, 8, 38.
[Zhang 2017] Zhang, Z.; Wang, M.; Gao, R.; Yu, X.; Chen, G. Synergistic effect of thermostable beta-glucosidase TN0602 and cellulase on cellulose hydrolysis (2017), 3 Biotech, 7, 54 .
[Akram 2018] Akram, F.; Haq, I.; Mukhtar, H. Gene cloning, characterization and thermodynamic analysis of a novel multidomain hyperthermophilic GH family 3 beta-glucosidase (TnBglB) from Thermotoga naphthophila RKU-10T (2018), Process Biochem., 66, 70-81 .
[Shi 2018] Shi, X.; Zhao, L.; Pei, J.; Ge, L.; Wan, P.; Wang, Z.; Xiao, W. Highly enhancing the characteristics of immobilized thermostable beta-glucosidase by Zn2+ (2018), Process Biochem., 66, 89-96 .
[Colussi 2015] Colussi, F.; Da Silva, V.; Miller, I.; Cota, J.; De Oliveira, L.; De Oliveira Neto, M.; Squina, F.; Garcia, W. Oligomeric state and structural stability of two hyperthermophilic beta-glucosidases from Thermotoga petrophila (2015), Amino Acids, 47, 937-948 .
[Haq 2012b] Haq, I.; Khan, M.; Muneer, B.; Hussain, Z.; Afzal, S.; Majeed, S.; Rashid, N.; Javed, M.; Ahmad, I. Cloning, characterization and molecular docking of a highly thermostable beta-1,4-glucosidase from Thermotoga petrophila (2012), Biotechnol. Lett., 34, 1703-1709 .
[Solhtalab 2019] Solhtalab, M.; Flannelly, D.F.; Aristilde, L. Substrate binding versus escape dynamics in a pH-affected fungal beta-glucosidase revealed by molecular dynamics simulations (2019), Carbohydr. Res., 472, 127-131 .